Cdh6
Organism: Mus musculus
Protein name: Cadherin-6

Receptors in cell-cell communication lists:
Cdh10 (Cadherin-10): listed by ConnectomeDB2025, NicheNet v1; predicted; PMID 29742438
Cdh9 (Cadherin-9): listed by ConnectomeDB2025, NicheNet v1; predicted; PMID 29742438
Cdh18: listed by NicheNet v1; predicted
Cdh19: listed by NicheNet v1; predicted
Cdh6 (Cadherin-6): listed by ConnectomeDB2025; PMID 29742438
Cdh7 (Cadherin-7): listed by NicheNet v1; predicted